# HNK-1 epitope
KEGG glycan G13077
Also called: HNK1 carbohydrate; (Gal)1 (GlcA)1 (GlcNAc)1 (S)1

## Properties
- Mass: 639.5
- Composition: (Gal)1 (GlcA)1 (GlcNAc)1 (S)1

## Classification
- CD molecules > Carbohydrates
- Glycan epitopes [br08111.html]

## References
- Voshol H et al. Structure of the HNK-1 carbohydrate epitope on bovine peripheral myelin glycoprotein P0. J Biol Chem 271:22957-60 (1996) PMID:8798480
